Slc11a1: innate immunity interactions
Curated in InnateDB. Organism: Mus musculus.

Bmi1 interacts with Slc11a1 (physical association). affinity chromatography technology, PMID 17726103; anti bait coimmunoprecipitation, epithelial cell, teratocarcinoma cell line, PMID 17726103
Pcgf2 interacts with Slc11a1 (physical association). affinity chromatography technology, PMID 17726103; anti bait coimmunoprecipitation, epithelial cell, teratocarcinoma cell line, PMID 17726103
Slc11a1 interacts with Cbx2 (physical association). affinity chromatography technology, PMID 17726103; anti bait coimmunoprecipitation, epithelial cell, teratocarcinoma cell line, PMID 17726103
Slc11a1 interacts with Irf8 (physical association; Slc11a1 dna). chromatin immunoprecipitation assays, macrophage, ascites, PMID 18045875